C1QTNF5 (Homo sapiens): relations recorded in Comparative Toxicogenomics Database
Pathway Commons computed the links between genes from records about chemicals. Many just mean that two genes share a chemical or a treatment in the cited papers.

C1QTNF5 has its expression controlled by INS [PMID 28628672].
C1QTNF5 is affected by 2,2',4,4',5,5'-hexachlorobiphenyl [PMID 23146750]; 2,2',4,4'-Tetrabromodiphenyl ether [PMID 23146750]; 3,3',4,4',5-pentachlorobiphenyl [PMID 23146750, 28973690]; 3-isobutyl-1-methyl-7H-xanthine [PMID 28628672]; Resveratrol [PMID 23557933]; benzo[a]pyrene [PMID 22316170, 22610609, 27195522]; benzo[a]pyrene diol epoxide I [PMID 20382639]; bisphenol A [PMID 23146750]; bisphenol F [PMID 28628672]; cobalt dichloride [PMID 19320972]; dexamethasone [PMID 28628672]; doxorubicin [PMID 29803840]; hydralazine [PMID 17183730]; indometacin [PMID 28628672]; perfluorooctanoic acid [PMID 23146750]; propanal [PMID 26079696]; valproic acid [PMID 17183730].